# Aminoacyl-histidine dipeptidase (pepD, b0237, UniProt P15288); also called Beta-alanyl-histidine dipeptidase, Carnosinase, Cysteinylglycinase, Peptidase D, Xaa-His dipeptidase, X-His dipeptidase

Organism: Escherichia coli K-12 MG1655
EC: 3.4.13.18
Location: Cytoplasmic
General function: Involved in hydrolase activity
Specific function: Dipeptidase with broad substrate specificity. Requires dipeptide substrates with an unblocked N-terminus and the amino group in the alpha or beta position. Non-protein amino acids and proline are not accepted in the C-terminal position, whereas some dipeptide amides and formyl amino acids are hydrolyzed. Also shows cysteinylglycinase activity, which is sufficient for E.coli to utilize cysteinylglycine as a cysteine source

## Reactions
R-S-Cysteinylglycine + Water <=> S-Substituted L-cysteine + Glycine

## Metabolites
Cysteinylglycine; Glycine; L-Alanine; L-Alanine-L-glutamate; L-Cysteine; L-Glutamate; L-Proline; L-Prolinylglycine; Water

## Gene Ontology
Function: binding; catalytic activity; hydrolase activity; protein binding
Process: macromolecule metabolic process; metabolic process; protein metabolic process; proteolysis

## References
PMID 9278503, PMID 16738553, PMID 1695895, PMID 2651887, PMID 7988883, PMID 11157967, PMID 18723842